# Deleted entry
EC 3.4.99.8
Class: Hydrolases > Acting on peptide bonds (peptidases) > Endopeptidases of unknown catalytic mechanism (sub-subclass is currently empty)

## Comment
  Deleted entry: Gliocladium proteinase

## History
  EC 3.4.99.8 created 1972, deleted 1992
